Para-aminobenzoate synthase glutamine amidotransferase component II (pabA, PA0649); also called ADC synthase

Organism: Pseudomonas aeruginosa PAO1
General function: Involved in metabolic process
Specific function: Catalyzes the biosynthesis of 4-amino-4-deoxychorismate (ADC) from chorismate and glutamine

Reactions:
Chorismate + L-Glutamine => L-Glutamic acid + 4-amino-4-deoxychorismate + L-Glutamate + 4-Amino-4-deoxychorismate

Metabolites:
4-Amino-4-deoxychorismate; Chorismate; L-Glutamate; L-Glutamine

Gene Ontology:
Function: anthranilate synthase activity; carbon-carbon lyase activity; catalytic activity; lyase activity; oxo-acid-lyase activity
Process: biosynthetic process; cellular amino acid and derivative metabolic process; cellular amino acid metabolic process; cellular metabolic process; glutamine family amino acid metabolic process; glutamine metabolic process; metabolic process